phenylacetaldehyde oxime monooxygenase
EC 1.14.14.44
Class: Oxidoreductases > Acting on paired donors, with incorporation or reduction of molecular oxygen > With reduced flavin or flavoprotein as one donor, and incorporation of one atom of oxygen into the other donor
Systematic name: (E)-phenylacetaldehyde oxime,[reduced NADPH---hemoprotein reductase]:oxygen oxidoreductase
Also called: CYP71AN24 (gene name)

Reaction
- (E)-phenylacetaldehyde oxime + [reduced NADPH---hemoprotein reductase] + O2 = (R)-mandelonitrile + [oxidized NADPH---hemoprotein reductase] + 2 H2O (overall reaction)
- (1a) (E)-phenylacetaldehyde oxime = (Z)-phenylacetaldehyde oxime
- (1b) (Z)-phenylacetaldehyde oxime = phenylacetonitrile + H2O
- (1c) phenylacetonitrile + [reduced NADPH---hemoprotein reductase] + O2 = (R)-mandelonitrile + [oxidized NADPH---hemoprotein reductase] + H2O

Reactions in KEGG
- (E)-Phenylacetaldoxime + [Reduced NADPH---hemoprotein reductase] + Oxygen <=> Mandelonitrile + [Oxidized NADPH---hemoprotein reductase] + 2 H2O (R11732)
- (E)-Phenylacetaldoxime <=> (Z)-Phenylacetaldehyde oxime (R10041)
- (Z)-Phenylacetaldehyde oxime <=> Phenylacetonitrile + H2O (R07638)
- Phenylacetonitrile + [Reduced NADPH---hemoprotein reductase] + Oxygen <=> Mandelonitrile + [Oxidized NADPH---hemoprotein reductase] + H2O (R11733)

Substrates
- (E)-phenylacetaldehyde oxime; [reduced NADPH---hemoprotein reductase]; O2; (Z)-phenylacetaldehyde oxime; phenylacetonitrile

Products
- (R)-mandelonitrile; [oxidized NADPH---hemoprotein reductase]; H2O; (Z)-phenylacetaldehyde oxime; phenylacetonitrile

Pathways
- Cyanoamino acid metabolism (map00460)
- Metabolic pathways (map01100)
- Biosynthesis of secondary metabolites (map01110)

Comment
- This cytochrome P-450 (heme-thiolate) enzyme is involved in the biosynthesis of the cyanogenic glucosides (R)-prunasin and (R)-amygdalin. It catalyses three different activities - isomerization of the (E) isomer to the (Z) isomer, dehydration, and C-hydroxylation.

Orthologs
- phenylacetaldehyde oxime monooxygenase (CYP71AN24, K00495)

History
- EC 1.14.14.44 created 2017

References
- Yamaguchi T et al. Identification and characterization of CYP79D16 and CYP71AN24 catalyzing the first and second steps in L-phenylalanine-derived cyanogenic glycoside biosynthesis in the Japanese apricot, Prunus mume Sieb. et Zucc. Plant Mol Biol 86:215-23 (2014) PMID:25015725
